Lysine biosynthesis in Arabidopsis thaliana
Subsystem of Published model iRS1597, a genome-scale metabolic model of Arabidopsis thaliana. It holds 8 reactions and 5 genes.
The model file names no subsystems; reactions are grouped by the subsystem or pathway that their identifiers have in BiGG, VMH, KEGG or MetaCyc, so a group may be only a fragment of its pathway.

reaction | equation | compartment | EC | gene rule | PMID
R00451_c: meso-2,6-diaminoheptanedioate carboxy-lyase (L-lysine-forming) | meso-2,6-Diaminoheptanedioate -> CO2 + L-Lysine + H+ | cytoplasm | - | AT3G14390 or AT5G11880 | -
R02735_c: LL-2,6-Diaminoheptanedioate 2-epimerase | meso-2,6-Diaminoheptanedioate <-> LL-2,6-Diaminoheptanedioate | cytoplasm | - | AT3G53580 | -
R07613_c: LL-2,6-diaminoheptanedioate:2-oxoglutarate aminotransferase | H2O + L-Glutamate + 3 H+ + 2,3,4,5-Tetrahydrodipicolinate <-> 2-Oxoglutarate + LL-2,6-Diaminoheptanedioate | cytoplasm | - | AGD2 [AT4G33680] | -
R04198_c: 2,3,4,5-Tetrahydrodipicolinate:NAD+ oxidoreductase | NADH + H+ + L-2,3-Dihydrodipicolinate -> NAD+ + 2,3,4,5-Tetrahydrodipicolinate | cytoplasm | - | CRR1 [AT5G52100] | -
R04365_c: Succinyl-CoA:2,3,4,5-tetrahydropyridine-2,6-dicarboxylate | H2O + Succinyl-CoA + 2,3,4,5-Tetrahydrodipicolinate -> CoA + N-Succinyl-2-L-amino-6-oxoheptanedioate | cytoplasm | - | - | -
R04475_c: N-Succinyl-L-2,6-diaminoheptanedioate:2-oxoglutarate | L-Glutamate + N-Succinyl-2-L-amino-6-oxoheptanedioate -> 2-Oxoglutarate + N-Succinyl-LL-2,6-diaminoheptanedioate | cytoplasm | - | - | -
R02734_c: N-Succinyl-LL-2,6-diaminoheptanedioate amidohydrolase | H2O + N-Succinyl-LL-2,6-diaminoheptanedioate -> Succinate + LL-2,6-Diaminoheptanedioate | cytoplasm | - | - | -
R04199_c: 2,3,4,5-Tetrahydrodipicolinate:NADP+ oxidoreductase | NADPH + H+ + L-2,3-Dihydrodipicolinate -> NADP+ + 2,3,4,5-Tetrahydrodipicolinate | cytoplasm | - | CRR1 [AT5G52100] | -

Genes: AT3G14390, AT5G11880, AT3G53580, CRR1, AGD2